Curated chemical-gene interactions, Comparative Toxicogenomics Database (part 1 of 2)
Organism: Homo sapiens

The compound results in decreased expression of mRNA:
- A1BG-AS1, AARS2, ABCA2, ABCA7, ABCB6, ABCC10, ABCD1, ABHD14A, ABHD14B, ABHD18, ABTB1, ACACB, ACAD9, ACAP3, ACAT2, ACBD4, ACD, ACOT2, ACP6, ACSF2, ACSS1, ACSS2, ACTB, ACTG1, ACTL6B, ACTR1B, ACTR5, ADA, ADA2, ADAM11, ADAM19, ADAMTS13, ADAMTS7, ADCK5, ADCY1, ADCY2, ADCY5, ADCY6, ADCYAP1, ADCYAP1R1, ADD3, ADGRB1, ADGRB2, ADGRG1, ADRA2A, AGAP2, AGBL5, AGER, AGL, AGO1, AGPAT2, AGRN, AHNAK2, AIF1L, AK2, AK4, AKAP7, AKR7A2, ALDH18A1, ALDH1B1, ALDH4A1, ALDH5A1, ALDH7A1, ALDOC, ALG1L6P, AMBN, AMDHD2, AMIGO1, AMIGO2, AMT, ANGEL1, ANKFY1, ANKRD10-IT1, ANKRD13B, ANKRD13C-DT, ANKRD23, ANKRD28, ANKRD34A, ANKRD36, ANKRD36B, ANKRD36C, ANTKMT, AP1M1, AP4M1, AP5B1, APBA2, APBB3, APCDD1, APEH, APH1A, APRT, AQP11, ARAF, ARAP1, ARAP3, ARF3, ARFGAP2, ARFRP1, ARHGAP11A, ARHGAP4, ARHGDIG, ARHGEF1, ARHGEF11, ARHGEF25, ARHGEF4, ARHGEF40, ARL10, ARL16, ARL17A, ARLN, ARMC2, ARMC6, ARMCX2, ARMCX5, ARPIN, ARRDC1, ARRDC1-AS1, ARSA, ARSD, ARVCF, ARX, AS3MT, ASAP3, ASB16-AS1, ASF1B, ASIC1, ASIC3, ASL, ASPM, ASTN1, ASTN2, ATF6B, ATG16L2, ATG2A, ATG9B, ATP11A, ATP13A2, ATP1A2, ATP1B2, ATP2A1-AS1, ATP2B4, ATP6V0E2, ATP7B, ATRN, ATXN7L2, AURKB, AZIN2, B3GALT6, B3GAT2, B4GAT1 (PMID 32763439)
- BABAM1, BAHCC1, BAIAP3, BARHL2, BBS1, BBS2, BBS5, BCAN, BCDIN3D-AS1, BCHE, BCKDHA, BCKDHB, BCKDK, BCL11A, BCL2, BCL2L2, BDH1, BET1L, BEX1, BEX4, BIVM, BLM, BLMH, BLVRA, BNIP3, BOD1, BOLA1, BOLA3-DT, BOP1, BORCS5, BORCS8, BRD3, BRD3OS, BRICD5, BRINP2, BRME1, BTBD17, BTBD19, BTD, BTN3A2, BUB1, BUD13, C10orf95-AS1, C11orf71, C12orf43, C14orf132, C18orf54, C19orf48P, C19orf81, C1orf115, C1orf159, C1orf50, C1QTNF4, C1RL, C21orf58, C22orf39, C2CD4C, C2orf68, C3orf18, C8orf82, CA12, CA9, CABIN1, CABP7, CACNA2D2, CACNG7, CALB1, CALCOCO1, CALD1, CAMK1, CAMK2N2, CAMKK2, CAMTA2, CAPG, CAPN1, CARMIL3, CATSPER2, CBX7, CC2D1A, CCDC136, CCDC144NL, CCDC177, CCDC180, CCDC184, CCDC200, CCDC22, CCDC34, CCDC57, CCDC61, CCDC78, CCDC8, CCS, CD24, CD2AP, CD320, CD44, CD47, CD82, CD9, CDC25B, CDC25C, CDC45, CDCA7, CDCA7L, CDH11, CDH12, CDH12P1, CDH23, CDH4, CDHR1, CDK1, CDK10, CDK18, CDK2, CDK5, CDK5R2, CDPF1, CELSR2, CEND1, CENPB, CENPE, CENPF, CENPK, CENPM, CENPW, CEP131, CEP152, CEP290, CEP43, CEP55, CEP78, CERCAM, CES2, CES4A, CFAP263, CFAP298, CGREF1, CHAF1B, CHCHD10, CHD5, CHKB, CHML, CHMP6, CHRD, CHRNB4, CHST12, CHTF18, CIAO3, CIB2, CIP2A (PMID 32763439)
- CKAP2L, CKLF, CKMT1B, CKMT2-AS1, CLBA1, CLN6, CLSPN, CLSTN3, IFT38, CLUH, CLUHP3, CLYBL, CMBL, CMTM3, CMTR1, CNGA3, CNPY3, CNPY4, CNTFR, CNTN2, CNTNAP4, CNTNAP5, CNTROB, COA3, COCH, COL11A1, COL16A1, COL23A1, COL4A1, COL4A2, COL4A5, COL4A6, COL7A1, COL9A1, COL9A2, COMMD7, COMTD1, COQ10A, COQ2, COQ3, COQ4, COQ9, COXFA4L2, CPAMD8, CPLANE1, CPS1, CPSF1, CPXM1, CRACR2B, CRAMP1, CRB2, CREB3L4, CRLF1, CRY2, CRYBB2P1, CRYGD, CSDC2, CSTPP1, CTDSP1, CTSC, CTU2, CUL7, CUL9, CUX2, CXCL12, CYB561, CYB5A, CYB5D2, CYB5R3, CYBC1, CYP2D7, D2HGDH, DAGLA, DALRD3, DARS1-AS1, DBF4B, DBNL, DBR1, DCAF16, DCAF8, DCAKD, DCC, DCT, DDHD2, DDX11, DDX12P, DDX56, DELE1, DENND11, DENND4B, DENND6B, DEPDC1, DEPDC1B, DERL3, DGAT1, DGCR6, DGCR6L, DGKA, DGKQ, DGLUCY, DHCR24, DHCR7, DHFR, DHFR2, DHRS1, DHRS11, DHRS4-AS1, DHX16, DHX37, DHX58, DIPK1B, DIS3L2, DKK3, DLG5, DLGAP5, DLL3, DMAC1, DMD, DMRTA1, DNAAF3, DNAAF5, DNAH1, DNAH11, DNAI1, DNAJC12, DNAJC14, DNAJC17, DNAJC3-DT, DNASE1L1, DNMT1, DNMT3B, DNPH1, DOC2GP, DOCK6, DORIP1, DPH1, DPH2, DPH6, DPM3, DPY19L2P2, DRC10, DRC2, DRC4, DRG2, DRP2, DTL, DUBR, DUS1L, DUS2, DUT (PMID 32763439)
- DVL1, DYNC2I1, DYNC2I2, DYNC2LI1, E2F1, E2F2, E2F7, EBF4, ECD, ECHDC2, ECHDC3, ECI2, EDNRB, EEF1AKMT2, EEIG2, EEPD1, EFEMP2, EFNA4, EFNB1, EFNB3, EFR3A, EFTUD2, EGFL7, EGLN3, EID1, EID2B, EIF3J-DT, ELAC2, ELN, ELP6, EMC3-AS1, EMG1, EML1, EMP2, EMX1, EMX2, EMX2OS, ENDOG, ENO2, ENOSF1, ENTREP3, EOLA1-DT, EOLA2-DT, EOMES, EPB41L3, EPHA10, EPHA3, EPHA5, EPHA6, EPHA7, EPHB6, EPHX2, EPS8L2, ERV3-1, ERVK13-1, ESPL1, EXD3, EXO1, EXOC3, EXOC3-AS1, EXOSC5, EYA2, F8A1, FAAH, FAAP100, FABP7, FADS1, FADS2, FAHD2A, FAHD2B, FAHD2CP, FAM110A, FAM111A, FAM131B, FAM157A, FAM162A, FAM163B, ZBED8, MIMS2, FAM216A, FAM226B, FAM234A, FAM234B, FAM27E3, FAM3C2P, FAM43B, SACK1H, FAM86B1, FAM86C1P, FAM86DP, FAM89B, FANCA, FANCF, FAR2P1, FARSA, FASN, FASTK, FASTKD2, FBLIM1, FBLN1, FBLN2, FBN1, FBN3, FBXL15, FBXL2, FBXO17, FBXO27, FBXO5, FBXW9, FCSK, FDPS, FER1L5, FEZF1, FGF9, FGFBP3, FGFR3, FHIP1B, FITM2, FJX1, FKBP10, FKBP11, FKBP5, FKBP9, FKTN, FNDC10, FOXM1, FOXN4, FOXRED1, FREM1, FRG1CP, FRRS1L, FRS3, FSTL3, FUBP1, FUOM, FUZ, FXN, FYB2, FYCO1, FZD2, FZD9, G6PC3, GAA, GABBR1, GABPB1-AS1, GABRA2, GABRA5, GABRD, GAD1, GALC (PMID 32763439)
- GALE, GALK1, GALNT16, GALT, GAP43, GAREM2, GAS1, GATD1, GATD3, GATM, GBA2, GCAT, GCDH, GDF11, GEMIN5, GFAP, GFOD3P, GHDC, GINS4, GK5, GLB1L, GLG1, GLI4, GLIDR, GLYATL2, GMIP, GMPPA, GNRHR2, GOLGA2P10, GOLGA2P7, GOLGA8A, GOLGA8B, GOLIM4, GP1BB, GPAA1, GPATCH4, GPC2, GPC4, GPD1L, GPD2, GPI, GPKOW, GPR156, GPR85, GPS1, GPSM2, GPX7, GRIN1, GRIP2, GRM2, GRM3, GSTM1, GSTM4, GSTZ1, GTF2H4, GUCA1A, GUSB, GUSBP13, GUSBP2, GYG2, GYPC, H1-0, H1-10, H2BC21, H6PD, HACL2, HAGH, HAUS5, HCG11, HDAC11, HDDC3, HEATR6, HEIH, HELZ2, HES1, HES4, HES6, HEXD, HEY2, HGH1, HGSNAT, HIF3A, HILPDA, HINT2, HIRIP3, HK1, HK2, HLA-DMA, HLF, HMGA2, HMGB3, HMGN3, HMGXB4, HNRNPUL2, HPS1, HPS6, HRH3, HROB, HSD11B1L, HSD17B1-AS1, HSF4, HSPB6, HSPG2, HTRA1, HYAL2, ICAM5, ID4, IDH2, IDUA, IFRD2, IFT140, IFT27, IGDCC3, IGFBP2, IGFBP4, IGFBP5, IGLON5, IGSF3, IGSF9, IKBKG, IL11RA, IL17RC, INCENP, INF2, INHBB, INPP5D, INPP5J, INSIG1, INSIG1-DT, INTS1, INTS3, INTS6L, IPO4, IPO5P1, IQANK1, IQCN, IQGAP2, IQGAP3, IQSEC1, IRAK1BP1, ISLR2, ISYNA1, ITGA3, ITGA6, ITGB8, ITIH4, IVD, IZUMO4, JAM2, JMJD4 (PMID 32763439)
- JMJD7-PLA2G4B, JPH4, JRK, JUP, KATNB1, KATNBL1, KCNAB3, KCNC2, KCNF1, KCNG1, KCNIP1, KCNIP2, KCNJ11, KCTD17, KDM4B, KIAA0408, KIAA1549L, KIF11, KIF13B, KIF17, KIF18B, KIF20A, KIF23, KIF24, KIF26A, KIF2C, KIF4A, KIF7, KIFC1, KIFC3, KIRREL2, KISS1R, KIT, KLF8, KLHL17, KLHL23, KNDC1, KNL1, KNOP1, KRI1, L1CAM, LAMA1, LAMA5, LAS1L, LCAT, LDHA, LDLRAD3, LDOC1, LEF1, LEMD1, LENG8, LFNG, LGALS3BP, LHPP, LHX1-DT, LHX5, LHX5-AS1, LHX9, LIAT1, LIG1, LIG3, LIMD2, LIN7B, LINC00173, LINC00342, LINC00698, LINC00847, LINC00928, LINC01001, LINC01002, LINC01003, LINC01090, LINC01224, LINC01237, LINC01515, LINC01560, LINC01786, LINC02210, LINC02210-CRHR1, LINC02593, LINC02887, LIPE, LIPT2, LIX1L, LLGL1, LMLN, LMNB1, LMNTD2, LMNTD2-AS1, LONP2, LOXL1-AS1, LPCAT4, LRFN3, LRIG3, LRP8, LRRC10B, LRRC37A4P, LRRC3B, LRRC45, LRRC55, LRRC56, LRRC73, LRRC75B, LRRTM1, LRRTM4, LSAMP, LSS, LTB4R, LTBP4, LY6G5B, LY6H, LYPD1, LYRM9, MAB21L2, MACROD1, MAD2L1, MAGED1, MAGEE1, MAMDC4, MAML3, MAMSTR, MAN1C1, MAN2A2, MAN2C1, MANSC1, MAP3K10, MAP3K6, MAPK11, MAPK12, MAPK15, MAPK3, MAPKAPK3, MARCHF4, MARVELD1, MASP1, MATCAP1, MAVS, MBLAC2, MCAM, MCCC1-AS1, MCF2L-AS1, MCM3, MCM4, MDFI, MDGA1, SAXO6, ME3, MED16, MED22, MED24 (PMID 32763439)
- MED8, MEF2C, MEGF10, MEGF6, MEGF8, MEIS1, MEIS3, MELK, MELTF-AS1, METRN, METTL26, MFAP2, MFNG, MFSD12, MGAT5B, MHENCR, MIAT, MIATNB, MICAL1, MID2, MIF4GD, MILIP, MINDY1, MINDY4, MIR1915HG, MIR210HG, MIR34AHG, MIR3936HG, MIR4453HG, MIR9-1HG, MIR9-2HG, MIR9-3HG, MIS18BP1, MISP3, MKI67, MKS1, MLLT6, MLYCD, MMAB, MMP11, MMP15, MMP25-AS1, MMS19, MN1, MOGS, MOV10, MPG, MPI, MPND, MPP2, MRC2, MROH1, MRPL12, MRPL19, MRPL2, MRPL24, MRPL30, MRPL57, MRPS26, MRPS31P5, MRTFB, MSH5, MSH5-SAPCD1, MSRA, MSRB2, MST1, MST1P2, MTAP, MTARC1, MTERF2, MTFP1, MTG1, MTHFD1, MTR, MUC1, MUC20-OT1, MUS81, MUTYH, MVB12A, MVK, MXD3, MXRA8, MYBBP1A, MYBL2, MYLK, MYO15A, MYO15B, MYO18A, NAA40, NAA80, NACAD, NAGA, NAGLU, NAPRT, NAT14, NAT9, NATD1, NAXE, NBEAL2, NCALD, NCAPD2, NCAPH, NCSTN, MT-ND5, NDC80, NDE1, NDN, NDRG2, NDRG4, NDST1, NDST2, NDUFA11, NDUFAF3, NECAB2, NECAB3, NECTIN1, NEK6, NES, NEURL1, NEURL4, NEUROG2, NFATC4, NFIC, NHLH2, NHLRC2, NHLRC3, NICN1, NICOL1, NINL, NIPSNAP1, NKAIN4, NKD2, NKTR, NLGN1, NLGN4X, NLN, NLRP1, NME4, NMRAL1, NMU, NOC4L, NOG, NOL3, NOP9, NOTCH3, NOTCH4, NPDC1, NPEPL1, NPHP4, NPTXR (PMID 32763439)
- NR1H2, NR2C1, NR2E1, NR2F1, NR4A2, NRBP2, NREP, NRG1, NRN1, NRSN2, NSDHL, NSMAF, NSMCE4A, NSUN5, NSUN5P1, NT5C, NTHL1, NTNG2, NTRK2, NTS, NUDT14, NUDT6, NUF2, NUP210, NXPH3, NXPH4, NYNRIN, OAF, OBSCN, OBSL1, OCEL1, OCRL, ODF2L, OGDH, OGFOD2, OGFOD3, OGG1, OLFM3, OPCML, ORAI3, OSBPL7, P3H4, P4HTM, PACC1, PAGR1, PALD1, PALMD, PANK4, PAPLN, PAQR4, PAQR6, PAQR8, PASK, PAXIP1-DT, PBK, PBXIP1, PC, PCAT6, PCAT7, PCCB, PCDH18, PCDHB11, PCDHB12, PCDHB16, PCDHGC4, PCED1A, PCIF1, PCLAF, PCNX3, PCYOX1L, PCYT1B, PDE2A, PDE3B, PDE4B, PDE5A, PDE6B, PDE6B-AS1, PDIA2, PDIA3P1, PDIA5, PDK1, PDLIM3, PDLIM4, PDLIM7, PELI3, PEMT, PET100, PEX10, PEX16, PEX19, PEX26, PEX39, PFAS, PFKFB3, PFKL, PFKP, PGAP2, PGAP3, PGGHG, PGM1, PGM2, PGP, PHC1, PHC1P1, PHF19, PHKA2, PHLDB1, PHYHD1, PIANP, PIAS3, PIF1, PIGM, PIGO, PIGQ, PIGT, PIGV, PIGZ, PIK3R2, PIMREG, PKMYT1, PLA2G4B, PLBD2, PLCB3, PLCD1, PLCH1, PLCH2, PLD2, PLD5P1, PLEKHB1, PLEKHG3, PLEKHG5, PLEKHH1, PLEKHJ1, PLK4, PLOD2, PLP1, PLPP6, PLSCR3, PLXNA3, PLXNB1, PLXNB2, PLXNB3, PLXND1, PNCK, PNMA3, PNMA6A, PNMA8B, PNPLA3, PNPT1, POC1A (PMID 32763439)
- PODXL, POGLUT2, POLA2, POLD2, POLD3, POLE, POLG, POLL, POLR3D, POLR3H, POLRMT, POMGNT1, POMGNT2, PON2, POP5, POTEE, POTEF, POU3F3, PPAN, PPFIA4, PPIL2, PPM1F, PPOX, PPP1R13L, PPP1R1B, PPP1R35, PPP1R3E, PPP1R9A, PPP2R5B, PPP5C, PPP6R2, PPRC1, PRAF2, PRDM16-DT, PREX1, PRKX, PRMT1, PRMT6, PRMT8, PROSER3, PRPF40B, PRR11, PRR5, PRRG3, PRRT2, PRSS27, PRTFDC1, PRUNE2, PSEN2, PSTPIP2, PTDSS2, PTENP1-AS, PTGES2, PTGFRN, PTK7, PTN, PTP4A3, PTPMT1, PTPN18, PTPN5, PTPRF, PTPRO, PTPRU, PTPRZ1, PURPL, PVRIG, PXMP2, PXMP4, QARS1, QDPR, QPRT, QTGAL, RAB11FIP2, RAB36, RAB4B, RABGGTA, RABL2A, RABL2B, RAD51, RAD51AP1, RAD51D, RAMP2, RANGRF, RAPGEF6, RAPGEFL1, RARG, RASA4B, RASGEF1C, RASSF4, RASSF7, RBM19, RCAN3, RCCD1, RCN3, RCOR2, RDM1, REC8, RECQL5, RELL2, RENBP, RETSAT, RFC5, RFT1, RFXANK, RGMA, RGS11, RGS19, RHBDL1, RHBDL3, RHCG, RHOBTB1, RHPN1, RIPOR2, RMI2, RMND5B, RNASEH2A, RNASET2, RND2, RNF141, RNF144A, RNF146, RNF213-AS1, RNF220, RNF26, RNF31, ROBO2, ROBO3, ROR1, RPH3A, RPL23AP49, RPP25L, RPS6KA1, RPS6KL1, RPUSD3, RRM2, RRS1, RSAD1, RSKR, RSPO3, RTEL1, RTEL1-TNFRSF6B, RTKN, RTL10, RTL8B, RTL8C, RTN4R, RTN4RL1, RUSC1-AS1, RUSF1, RUVBL1 (PMID 32763439)
- SALL1, SAMD10, SAMD14, SAP25, SAP30-DT, SAPCD1, SAPCD2, SARS2, SART1, SATB2, SBF1, SBNO2, SCAMP1-AS1, SCAMP5, SCAP, SCARA3, SCARB1, SCD, SCMH1, SCN4B, SCNN1D, SCRIB, SCRN2, SDC1, SDC3, SDHA, SDR39U1, SELENBP1, SELENON, SEMA3F, SEMA4F, SEMA4G, SEMA5B, SEMA6A, SEMA6A-AS1, SENP3, SENP7, SEPTIN8, SERINC2, SFI1, SFRP2, SGF29, SGO1, SGSM3, SH2D3C, SH2D5, SH3BP2, SH3GL2, SH3GLB2, SH3PXD2A, SHARPIN, SHC2, SHF, SHKBP1, SHPK, SHPRH, SIDT2, SIGMAR1, SKA3, SKIC2, SKIDA1, SLC12A4, SLC16A2, SLC16A3, SLC18B1, SLC19A1, SLC1A6, SLC22A15, SLC25A10, SLC25A11, SLC25A15, SLC25A23, SLC25A29, SLC27A3, SLC2A6, SLC33A2, SLC35B4, SLC35D1, SLC35H1, SLC37A4, SLC38A10, SLC38A3, SLC39A13, SLC43A3, SLC48A1, SLC4A3, SLC4A5, SLC50A1, SLC60A2, SLC68A1, SLC6A17, SLC71A3P, SLC9A3, SLC9A3-AS1, SLC9B2, SLCO1A2, SLCO4A1, SLIT1, SLITRK1, SLX1A, SMARCC2, SMARCD2, SMC1A, SMIM10L2A, SMIM10L2B, SMIM29, SMOC1, SMPD2, SMUG1, SMYD2, SMYD5, SNCG, SNRNP70, SNTG2-AS1, SNX17, SOX1, SOX13, SOX2, SOX4, SOX5, SOX9, SOX9-AS1, SP8, SPACA6, SPACA9, SPAG16, SPAG8, SPATA13, SPATA20, SPATA6, SPATA7, SPDYE2, SPEF2, SPEG, SPICE1, SPIN2B, SPOCK2, SPPL2B, SPRN, SPRY1, SPRYD3, SPSB4, SPTBN2, SQLE, SRCAP, SRCIN1, SRD5A3, SRM, SSBP2, SSBP4 (PMID 32763439)
- SSH3, ST6GAL2, ST6GALNAC4, ST6GALNAC5, ST8SIA1, ST8SIA2, ST8SIA4, STAG3L5P-PVRIG2P-PILRB, STARD4, STARD4-AS1, STIMATE, STK25, STK36, STMN4, STN1, STRA6, STRIP1, STUB1, STX16-NPEPL1, STX1B, STXBP6, SUCLG2, SUGT1P3, SUGT1P4-STRA6LP-CCDC180, SULF2, SUMF2, SV2B, SYMPK, SYNDIG1, SYNGR1, SYNGR3, SYT15, SZT2, TAF11, TAFAZZIN, TAPBP, TARBP1, TAX1BP3, TBC1D1, TBCD, TBL3, TCEA2, TCEAL2, TCF19, TCHP, TCN2, TCTN2, TDRKH-AS1, TEAD2, TEAD3, TEDC2, TEKTIP1, TELO2, TENM3-AS1, TET1, TEX15, TEX261, TEX9, TFB1M, TFR2, THAP7, THBS2, THBS3, THBS3-AS1, THG1L, THSD7A, THTPA, TIMELESS, TIMM10B, TKFC, TKTL1, TLCD5, TLNRD1, TM7SF2, TMCO6, TMED4, TMEM101, TMEM107, TMEM129, TMEM134, TMEM145, TMEM147-AS1, TMEM150A, TMEM168, TMEM175, TMEM177, TMEM179, TMEM18, TMEM196, TMEM198B, TMEM214, TMEM231, TMEM234, TMEM248, TMEM42, TMEM44, TMEM59L, TMEM62, TMEM63B, TMEM74B, TMEM80, TMEM86B, TMEM8B, TMEM91, TMOD2, TMSB10, TMT1A, TMTC4, TNC, TNFRSF19, TNFRSF21, TNFRSF25, TNIP1, TNPO2, TNS1, TNS2, TNS3, TOMM40L, TOMM40P4, TONSL, TOP2A, TP53I11, TP53I3, TPBG, TPTE2P5, TPTEP2, TRAF5, TRAP1, TRAPPC6A, TRDMT1, TRH, TRIM25, TRIM45, TRIM52-AS1, TRIM65, TRIOBP, TRIP13, TRMT11, TRMT2A, TRMT2B, TRMT61A, TRMT9B, TROAP, TRPT1, TSC2, TSEN2, TSNARE1, TSNAXIP1, TSPAN17, TSPAN18 (PMID 32763439)
- TSPAN33, TSPOAP1, TSR3, TSSC2, TSTD1, TTBK1, TTC12, TTC14, TTC19, TTC21A, TTC31, TTK, TTLL1, TTYH1, TTYH3, TUBA1A, TUBA1B, TUBA5P, TUBB, TUBB2A, TUBB2B, TUBB3, TUBB4A, TUBG1, TUBGCP2, TUBGCP5, TUBGCP6, TVP23A, TXLNGY, TXNIP, TYMS, UACA, UBE2Q2P1, UBE2T, UBXN11, UCK2, UCKL1, UCP2, ULK2, UNC13D, UNC5A, UNC5B, UQCC2, UQCRC1, USP54, VARS1, VASH1, VASH1-AS1, VAT1, VCAN, VEPH1, VMA12, VPS16, VPS52, VPS9D1, VRK2, WAC-AS1, WASH5P, WDR13, WDR18, WDR24, WDR27, WDR4, WDR54, WDR77, WDR86, WDR87BP, WDR90, WDTC1, WIPF1, WIZ, WNT4, WNT7A, WNT7B, WNT8B, WSB1, WWOX, XAB2, XRCC1, XRCC2, XYLT2, YDJC, YIF1A, YPEL1, YPEL4, ZBTB12, ZBTB16, ZBTB25, ZBTB47, ZC4H2, ZCCHC12, ZCCHC18, ZDHHC16, ZDHHC21, ZDHHC24, ZDHHC8, ZDHHC8BP, ZEB1-AS1, ZEB2, ZFPL1, ZFYVE19, ZMYM3, ZNF135, ZNF169, ZNF226, ZNF248, ZNF395, ZNF414, ZNF449, ZNF488, ZNF496, ZNF512B, ZNF514, ZNF544, ZNF552, ZNF594-DT, ZNF629, ZNF687, ZNF689, ZNF704, ZNF710, ZNF710-AS1, ZNF783, ZNF784, ZNF835, ZNF876P, ZNF883, ZNF8-DT, ZSCAN1, ZSCAN26, ZWINT (PMID 32763439)
- CAT, GCLM, GPX1, NFE2L2, NQO1, SOD1 (PMID 28159594)
- KCNMA1, LIF, NCF2, NECTIN4 (PMID 35690182)
- OPRD1, SEMA5A (PMID 37210002)
- ATF3 (PMID 38309685)
- COL1A2 (PMID 22543296)
- NCAM1 (PMID 20708675)

The compound results in increased expression of mRNA:
- ABCB1, ABHD14A-ACY1, ABHD3, ABHD4, ABHD5, ACOT7, ACYP2, ADAM9, ADGRL2, ADI1, ADM2, ADM5, ADORA2A, ADPRHL1, ADRM1, AFF4, AFG1L, AFTPH-DT, AGAP5, AHSA1, AIFM2, AK6, AK9, AKAP17A, AKAP19, AKT1S1, ALDH1L1, ALDH1L2, ALDH2, ALKBH1, ALKBH3, ALOX12-AS1, AMIGO3, AMOTL2, AMY2A, AMZ2P1, ANAPC1P2, ANAPC1P4, ANKAR, ANKRD11, ANKRD12, ANKRD33B, ANKRD61, AOC2, AOC3, AOPEP, AP1S3, AP4E1, AP5M1, APOD, APOLD1, APOO, APTR, APTX, ARC, ARHGAP23, ARHGAP45, ARHGAP5, ARHGAP9, ARID4B, ARL17B, ARL4A, ARL4D, ARPC5L, ARRDC2, ARRDC3, ASAP2, ASGR1, ASIP, ASNS, ASS1P12, ATAD5, ATF3, ATF7IP2, ATG4A, ATG5, ATOSA, ATP2A1, ATP2C1, ATP5F1E, ATP5MF-PTCD1, ATP6V0B, ATP6V0E1, ATP6V1C1, ATP6V1H, ATPSCKMT, AVIL, AZI2, B3GALT2, B3GLCT, B3GNT4, B3GNT7, BACE2, BACH1, BAG2, BAG3, BAG4, BAHD1, BANP, BAX, BCAP31, BCAS2, BCAT2, BCDIN3D, BCL10, BCL2L12, BCO2, BEND4, BEND6, BEST1, BEX5, BID, BMS1P4-AGAP5, BORCS8-MEF2B, BRD2, BRF2, BRI3, BROX, BRPF3, BTN2A1, BTN2A3P, BTN3A3, BUD31, C12orf60, CLMB, C17orf67, C1orf226, C1orf54, C1S, C2, C2orf42, C2orf66, FAM194C, C3orf62, C5orf34, C5orf34-AS1, C6orf52, CA3, CAB39L, CACFD1, CACYBP, CALCOCO2, CALHM2, CALY, CANX, CAP2, CARS1, CASP6, CASP7, CATSPERG (PMID 32763439)
- CBX4, CBX6, CBY3, CCDC102A, CCDC117, CCDC121, CCDC127, CCDC142, CCDC144CP, CCDC3, CCDC59, CCDC62, CCDC88B, CCDC9, CCN1, CCN2, CCNE1, CCNP, CCR10, CCT2, CCT3, CCT4, CCT5, CCT6A, CCT6A2P, CCT6A3P, CCT8, CD160, CD2BP2-DT, CD63, CD99P1, CDC26, CDC42BPA, CDC42EP3, CDC6, CDH3, CDK11A, CDK3, CDKL3, CDKN2AIP, CDNF, CEBPB, CEBPG, CECR7, CENATAC, CENPL, CENPS-CORT, CERS6, CERS6-AS1, CES3, CFAP251, CFAP298-TCP10L, CFAP43, CFAP53, CFAP61, CFAP68, CFB, CFP, CHAC1, CHM, CHORDC1, CHPF2, CHRNA3, CHRNA5, CHRNB1, CHUK, CILP2, CISH, CKS1B, CKS2, CLCN2, CLDN15, CLEC12A-AS1, CLEC4A, CLIC4, CLK1, CLN5, CLP1, CLTRN, CLU, CNN2, CNNM2, CNOT6L, COLQ, COMMD9, COPS9, CPEB1, CPEB3, CPEB4, CPNE8, CREBRF, CREM, CRIPT, CRYAB, CRYGS, CSNK1D, CSRNP1, CSRP2, CSTF3, CTH, CTNNAL1, CTSK, CTSZ, CUL3, CYLD, CYP21A2, CYP27B1, CYP2E1, CYP2F2P, CYP39A1, DACT3-AS1, DBP, DCPH1, DCUN1D3, DCUN1D5, DDR2, DEDD2, DEF6, DEFB107B, DENND4C, DGKE, DHDH, DHRS3, DHRS7B, DIP2B, DLL4, DMGDH, DMXL1, DNAH12, DNAJA1, DNAJA4, DNAJB1, DNAJB4, DNAJB6, DNAJC7, DNTTIP2, DOK5, DPYSL2, DRC5, DSE, DSEL, DSTNP2, DTWD1, DUSP1, DUSP14, DUSP3, DUSP5, DYNLL1, DYNLT2, DYRK1A (PMID 32763439)
- DYRK1B, EAF1, EAPP, EEF1DP4, EFCAB7, EFCC1, EFHB, EGR1, EHBP1L1, EHHADH, EID3, EIF1, EIF1AD, EIF1B, EIF4HP2, EIF5, EIF5A2, ELL, ELOVL1, ELOVL5, ELP4, EMC1-AS1, EMC9, EMID1, ENTPD3-AS1, EOGT, EPC1, EPCAM-DT, EPDR1, EPHX1, EPS15, EPS8, ERCC6L2-AS1, ERICH2, ERN1, ERO1B, ERP29, ERRFI1, ESR2, ETF1, ETFDH, EVC2, EWSR1, EXOSC8, FAIM2, FAM106A, FAM13B, FAM149A, FAM151B, FAM169A, FAM182A, FAM199X, FAM43A, FAM53C, SACK1D, FAR2P2, FAR2P3, FASTKD5, FBXL14, FBXL19-AS1, FBXO28, FBXO30, FBXO48, FCF1, FCGBP, FECH, FERMT3, FGFR4, FKBP4, FLCN, FNDC11, FNIP1, FOS, FOSL1, FOSL2, FOXJ1, FRAS1, FRMD3, FSCN3, FTL, FTLP12, FUT6, FXR1, GABRR2, GADD45A, GADD45B, GADD45G, GALNT9, GARS1, GATB, GCLC, GCLM, GCNA, GDF15, GDF9, GEM, GEMIN8P4, GFM2, GFPT2, GGCX, GHITM, GJC1, GJC2, GKAP1, GLI1, GNAS-AS1, GNB1L, GNGT1, GOLGA7B-DT, GON7, GPATCH2, GPATCH3, GPBP1, GPCPD1, GPN1, GPN2, GPR35, GPR50, GPHRA, GPHRB, GPRASP2, GPRASP3, GPT2, GRB10, GRHL1, GRN, GRPEL2, GRTP1, GSR, GTF2A2, GTF2H1, GTF2IP12, GTF2IRD2, GTF2IRD2B, GTF3C3, GZF1, H2AC15, H2BC12, H2BC15, H2BC19P, H2BC5, H2BC6, H4C12, H4C14, H4C5, HAP1, HASPIN, HAT1, HAUS8, HBEGF (PMID 32763439)
- HCCS, HDAC4, HEBP2, HELQ, HERC4, HERPUD1, HEXA-AS1, HGFAC, HIKESHI, HINT1, HLA-DMB, HMMR, HMOX1, HNRNPCP1, HNRNPD-DT, HPRT1, HPS5, HPX, HRK, HSBP1L1, HSCB, HSD17B6, HSP90AA1, HSP90AB1, HSPA14, HSPA1A, HSPA1B, HSPA1L, HSPA4, HSPA4L, HSPA6, HSPA8, HSPA9, HSPB1, HSPD1, HSPE1, HSPE1-MOB4, HSPH1, HTATIP2, HUNK, HYPK, IARS1, ICAM3, IER2, IER3, IER5, IER5L, IFI27, IFITM10, IGF2R, IGKV3OR2-268, IL11, IL17RA, IL20RB, ILRUN, INHBE, INO80D, INPP5A, INSYN2A, INTS2, IP6K1, IP6K2, IRS2, ISG20, ISY1-RAB43, JADE2, JAM3, JDP2, JMJD6, JMY, JOSD1, JSRP1, JUNB, KATNAL2, KBTBD8, KCMF1, KCND1, KCNN3, KCNQ1, KCNT2, KCTD10, KCTD11, KCTD14, KCTD5, KDM2A, KDM4A, KDM4D, KHDC4, KHDRBS1, KLF10, KLF16, KLF4, KLF5, KLHL12, KLHL15, KLHL21, KLHL25, KLHL26, KLHL32, KMT5A, KRCC1, KRT10-AS1, KRTAP5-7, KYNUP1, LAG3, LAMP1, LAMTOR3, LANCL2, LAP3, LARP4, LAT2, LATS2, LBHD1, LEAP2, LENG1, LETM2, LGALS9, LGMN, LIAS, LIN52, LIN54, LINC00630, LINC00662, LINC00664, LINC00869, LINC00877, LINC00963, LINC01234, LINC01301, LINC01361, LINC01979, LINC02340, LINC02449, LINC02731, LMAN2L, LOXL2, LPXN, LRIF1, LRP2BP, LRP4-AS1, LRRC39, LRRC42, LRRC8C, LRRC8D, LSM1, LSM2, LSM3, LSMEM1, LTA, LTBP2 (PMID 32763439)
- LY6G6C, LYG1, LYRM1, LYST, MAFB, MAFF, MAFG, MAFK, MAGIX, MAIP1, MAMDC2-AS1, MAP1A, MAP1LC3B, MAP2K4, MAP3K13, MAP3K14, MBNL2, MBOAT7, MC1R, MCM8-AS1, MCM9, MCU, ME2, MED13, MED18, MED26, MED30, MEF2A, MERTK, MEX3C, MFAP3L, MFSD11, MGAM, MIB1, MICB, MIER3, MIF-AS1, MINPP1, MIR22HG, MIR23AHG, MIR325HG, MIRLET7BHG, MKLN1-AS, MMP16, MOCS2, MORC4, MORF4L2, MOSPD1, MOSPD2, MPV17L2, MRPL13, MRPL18, MRPL20-DT, MRPL33, MRPL45, MRPL45P2, MRPL47, MRPL52, MRPL58, MRPS22, MRPS33, MRPS6, MT1X, MT2A, MTF1, MTFR2, MTHFD2, MTHFD2L, MTIF2, MTMR11, MTO1, MTRF1, MTRF1L, MTRNR2L1, MTTP, MTX1, MTX1LP, MXD1, MYC, MYH3, MYLIP, MYLK-AS1, MYOM2, MYORG, MZF1-AS1, N4BP2L1, NAA16, NAALAD2, NABP1, NAIF1, NANOS1, NANOS3, NAP1L2, NARS1, NBL1, NBPF25P, NCOA2, NCOA7, NCR3, NDUFB5, NEB, NEK11, NEMP1, NEXN, NFAT5, NFATC3, NFE2L2, NFE2L3, NFKBIB, NFKBID, NGFR, NID1, NIPA2, NKIRAS1, NKIRAS2, NKRF, NLRC4, NMB, NOCT, NOP2, NOP56, NOP58, NPIPB11, NPIPB15, NPIPB3, NPIPB5, NPIPB6, NPIPB9, NPIPP1, NPLOC4, NPY1R, NQO1, NR4A1, NSA2, NSMCE2, NT5C2, NT5DC3, NUCB1, NUCB2, NUDC, NUDT9, NUFIP2, NUP160, NUPR1, NUTM2B, NUTM2D, NUTM2E, NXF1, NXT2, OAZ1 (PMID 32763439)
- OAZ3, ODAD4, ODAPH, OSBPL3, OSBPL6, OSCP1, OSER1, OSER1-DT, OSGIN2, OTUD1, OTULIN, OXTR, P4HA2, PAFAH2, PANK2, PANX2, PAPOLA, PARD6B, PARD6G, PARD6G-AS1, PBX4, PCBD1, PCDHA1, PCDHAC1, PCDHGA7, PCF11, PCLO, PCYT1A, PDCL3P4, PDE4DIPP2, PDS5B, PDZD2, PDZK1, PELO, PEX5L, PGBD1, PGF, PHF13, PHF8, PHGDH, PIGP, PIK3C3, PIK3CA, PIR, PIWIL2, PIWIL4, PJVK, PKD1L2, PKNOX1, PLA2G4C, PLAC8L1, PLAGL2, PLEKHF2, PLEKHH3, PLIN2, PLOD3, PLPP1, PLRG1, PMAIP1, PMVK, PNPLA8, POLG2, POLN, POLR2H, POLR2J4, POLR3C, POMP, POPDC2, PPARA, PPARGC1A, PPID, PPIL4, PPP1R10, PPP1R15A, PPP1R15B, PPP1R18, PPP1R3F, PPP2CB, PPP2R2A, PPP3R1, PPP5D1P, PRDM4, PRDX1, PRDX6, PRIMPOL, PRKD2, PRMT3, PRNP, PSAT1, PSMA7, PSMB1, PSMC1, PSMC2, PSMD11, PSMD12, PSMD14, PSMD6-AS2, PSPH, PTGES3, PTGR2, PTP4A1, PTPN6, PUS3, PWWP3A, PWWP3B, PXDC1, PYCR1, PYGO2, PYROXD1, RAB21, RAB29, RAB39A, RAB3IP, RAB43, RAB7A, RAD9B, RAG1, RAP1GDS1, RASD1, RASD2, RASGEF1B, RASGRF2, RASL11A, RB1CC1, RBAK, RBAK-RBAKDN, RBM23, RBM39, RBM4, RBM48, RC3H1, RCC2, RECQL, RELB, RFLNB, RFPL2, RFPL3S, RFTN2, RGS16, RGS2, RGS3, RGS5, RHBDD2, RHEB, RHEBL1, RINL, RIOK3, RIPK1, RIT1, RLIM (PMID 32763439)

Compound: Acrylamide (MeSH D020106)
